# 7,8-Diaminononanoate + CO2 <=> 8-Amino-7-(carboxyamino)nonanoate
KEGG reaction R12933

[Equation]
7,8-Diaminononanoate + CO2 <=> 8-Amino-7-(carboxyamino)nonanoate

[Compounds]
  CO2 (C00011, CO2)
  7,8-Diaminononanoate (C01037, C9H20N2O2)
  8-Amino-7-(carboxyamino)nonanoate (C22458, C10H20N2O4)

[Pathways]
  Metabolic pathways (map01100)

[Enzymes]
  dethiobiotin synthase (EC 6.3.3.3)

[Orthologs]
  dethiobiotin synthetase (bioD, K01935): budding yeast BIO4; E. coli bioD, bidA
  bifunctional dethiobiotin synthetase / spermidine---8-amino-7-oxononanoate transaminase (BIO3-BIO1, K19562): Arabidopsis BIO1

[Comment]
  the first step of two-step reaction (see R03182, R12933+R12934)

[Cross-references]
  RHEA: 63683
